D-Arabinofuranose
KEGG compound C21067

## Properties
- Formula: C5H10O5
- Exact mass: 150.0528
- Mol weight: 150.13

## Comment
- D-Arabinopyranose

## Cross-references
- PubChem: 295369329
- PDB-CCD: BXX[PDBj] BXY[PDBj]
